Organism: Homo sapiens

Steps in order:

Step 1. TP53 binds the IGFBP3 gene
Inputs: IGFBP3 Gene + p-S15,S20-TP53 Tetramer
Outputs: p-S15,S20-TP53 Tetramer:IGFBP3 Gene
Takes place in: nucleoplasm
TP53 (p53) binds p53 response elements in the first and second introns of the IGFBP3 gene and promotes its upregulation (Buckbinder et al. 1995). In response to DNA damage and hypoxia, IGFBP3 can also be upregulated in a p53-independent manner (Grimberg et al. 2005).
Where:
  p-S15,S20-TP53 Tetramer = complex of 4 p-S15,S20-TP53
  p-S15,S20-TP53: with O-phospho-L-serine at 20, O-phospho-L-serine at 15
  p-S15,S20-TP53 Tetramer:IGFBP3 Gene = complex of IGFBP3 Gene, p-S15,S20-TP53 Tetramer
Evidence (PubMed): 15769996, 7566179
Follows, from another pathway: CHEK2 phosphorylates TP53; CHEK1 phosphorylates TP53; PLK3 phosphorylates TP53
Followed by: step 2

Step 2. TP53 stimulates IGFBP3 expression
Inputs: IGFBP3 Gene [nucleoplasm]
Outputs: IGFBP3 [extracellular region]
Activated by: p-S15,S20-TP53 Tetramer:IGFBP3 Gene [nucleoplasm] (active unit: p-S15,S20-TP53 Tetramer)
Binding of TP53 (p53) to p53 response elements in the first and second introns of the IGFBP3 gene upregulates IGFBP3 transcription (Buckbinder et al. 1995). IGFBP3 is one of a family of six homologous proteins that bind IGF1 and IGF2 with high affinity. IGFBP3 contributes to cellular apoptosis in both IGF-dependent and IGF-independent manner (Marzec et al. 2015).
Evidence (PubMed): 7566179, 26378048
Followed by: step 3

Step 3. IGFBP3 binds TMEM219
Inputs: IGFBP3 [extracellular region] + TMEM219 [plasma membrane]
Outputs: IGFBP3:TMEM219 [plasma membrane]
IGFBP3 binds a cell death receptor TMEM219 (IGFBP-3R), a single-span transmembrane protein. Activated TMEM219 can trigger apoptosis, probably by directly binding to and activating caspase-8 (CASP8) (Ingermann et al. 2010).
Where:
  IGFBP3:TMEM219 = complex of IGFBP3, TMEM219
Evidence (PubMed): 20353938

Step 4. TP53 binds TNFRSF10A,TNFRSF10B,TNFRSF10C,TNFRSF10D genes
Inputs: p-S15,S20-TP53 Tetramer + DR4,DR5,DCR1,DCR2 Genes
Outputs: p-S15,S20-TP53 Tetramer:DR4,DR5,DCR1,DCR2 Genes
Takes place in: nucleoplasm
TP53 (p53) binds p53-binding sites located in the first introns of the TNFRSF10A (DR4) (Liu et al. 2004), TNFRSF10B (DR5) (Takimoto et al. 2000), TNFRSF10C (DCR1) (Ruiz de Almodovar et al. 2004) and TNFRSF10D (DCR2) (Liu et al. 2005) genes.
Where:
  DR4,DR5,DCR1,DCR2 Genes = any of DR4 Gene (TNFRSF10A), DR5 Gene (TNFRSF10B), DCR1 Gene (TNFRSF10C), DCR2 Gene (TNFRSF10D)
  p-S15,S20-TP53 Tetramer:DR4,DR5,DCR1,DCR2 Genes = complex of p-S15,S20-TP53 Tetramer, DR4,DR5,DCR1,DCR2 Genes
Evidence (PubMed): 14623878, 15289308, 10777207, 16230375
Follows, from another pathway: CHEK2 phosphorylates TP53; CHEK1 phosphorylates TP53; PLK3 phosphorylates TP53
Followed by: step 5

Step 5. TP53 stimulates transcription of TNFRSF10A, TNFRSF10B,TNFRSF10C and TNFRSF10D genes
Inputs: DR4,DR5,DCR1,DCR2 Genes [nucleoplasm]
Outputs: TNFRSF10A, TNFRSF10B, TNFRSF10C, TNFRSF10D [plasma membrane]
Activated by: p-S15,S20-TP53 Tetramer:DR4,DR5,DCR1,DCR2 Genes [nucleoplasm] (active unit: p-S15,S20-TP53 Tetramer)
TP53 (p53) directly stimulates transcription of genes encoding TRAIL (TNF-related apoptosis-inducing ligand) receptors, also known as death receptors, TNFRSF10A (DR4) (Guan et al. 2001, Liu et al. 2004), TNFRSF10B (DR5) (Wu et al. 1997, Takimoto et al. 2000), TNFRSF10C (DCR1) (Ruiz de Almodovar et al. 2004) and TNFRSF10D (DCR2) (Liu et al. 2005). These receptors are involved in TRAIL signaling, which constitutes a part of the extrinsic apoptotis pathway.
Where:
  TNFRSF10A, TNFRSF10B, TNFRSF10C, TNFRSF10D = any of TNFRSF10A, TNFRSF10B, TNFRSF10C, TNFRSF10D
Evidence (PubMed): 14623878, 15289308, 10777207, 16230375, 9326928, 11382926
Leads on, in another pathway, to: TNFRSF10D binds TNFRSF10A or TNFRSF10B

Step 6. TP53 family members bind the FAS gene
Inputs: FAS Gene + (p-S15,S20-TP53,TP63,TP73):(ASPP1,ASPP2)
Outputs: (p-S15,S20-TP53,TP63,TP73):(PPP1R13B,TP53BP2):FAS Gene
Takes place in: nucleoplasm
The FAS gene possesses three p53 response elements in the promoter and one p53 response element in its first intron. TP53 family members TP53 (p53), TP63 (p63) and TP73 (p73) can all bind the intronic p53 response element and activate FAS gene transcription. The promoter p53 response elements also contribute to the transcriptional activation of FAS (Schilling et al. 2009). The complex of TP53 (or, probably, TP63 or TP73) with ASSP proteins PPP1R13B (ASPP1) or TP53BP2 (ASPP2) enhances FAS transcription (Wilson et al. 2013). FAS interacts with its natural ligand, CD95L, a member of the TNF cytokine family, to initiate the death signal cascade, which results in programmed cell death. FAS can function as a guardian against autoimmunity and tumor development (Schilling et al. 2009).
Where:
  (p-S15,S20-TP53,TP63,TP73):(ASPP1,ASPP2) = complex of ASPP1,ASPP2, p-S15,S20-TP53,TP63,TP73
  ASPP1,ASPP2 = any of PPP1R13B, TP53BP2
  p-S15,S20-TP53,TP63,TP73 = any of p-S15,S20-TP53 Tetramer, p63 tetramer, TP73 Tetramer
  p63 tetramer = complex of 4 TP63
  TP73 Tetramer = complex of 4 TP73
  (p-S15,S20-TP53,TP63,TP73):(PPP1R13B,TP53BP2):FAS Gene = complex of FAS Gene, (p-S15,S20-TP53,TP63,TP73):(ASPP1,ASPP2)
Evidence (PubMed): 23365256, 19615968
Follows, from another pathway: p53 family members bind ASPP1 or ASPP2
Followed by: step 7

Step 7. TP53 family members stimulate FAS gene expression
Inputs: FAS Gene [nucleoplasm]
Outputs: FAS [plasma membrane]
Activated by: (p-S15,S20-TP53,TP63,TP73):(PPP1R13B,TP53BP2):FAS Gene [nucleoplasm] (active unit: (p-S15,S20-TP53,TP63,TP73):(ASPP1,ASPP2))
The p53 family members TP53 (p53), TP63 (p63), or TP73 (p73), most likely in complex with ASPP proteins PPP1R13B (ASPP1) or TP53BP2 (ASPP2) (Wilson et al. 2013), bind p53 response elements in the first intron and/or promoter of the FAS gene, promoting FAS transcription (Schilling et al. 2009).
Evidence (PubMed): 23365256, 19615968

Participating genes (12): FAS, IGFBP3, PPP1R13B, TMEM219, TNFRSF10A, TNFRSF10B, TNFRSF10C, TNFRSF10D, TP53, TP53BP2, TP63, TP73

These steps make up the pathway: TP53 Regulates Transcription of Death Receptors and Ligands
Reactome R-HSA-6803211

Parent pathway: TP53 Regulates Transcription of Cell Death Genes

Pro-apoptotic transcriptional targets of TP53 are TRAIL death receptors TNFRSF10A (DR4), TNFRSF10B (DR5), TNFRSF10C (DcR1) and TNFRSF10D (DcR2), as well as the FASL/CD95L death receptor FAS (CD95). TRAIL receptors and FAS induce pro-apoptotic signaling in response to external stimuli via extrinsic apoptosis pathway (Wu et al. 1997, Takimoto et al. 2000, Guan et al. 2001, Liu et al. 2004, Ruiz de Almodovar et al. 2004, Liu et al. 2005, Schilling et al. 2009, Wilson et al. 2013). IGFBP3 is a transcriptional target of TP53 that may serve as a ligand for a novel death receptor TMEM219 (Buckbinder et al. 1995, Ingermann et al. 2010).
Evidence (PubMed): 14623878, 23365256, 15289308, 19615968, 7566179, 10777207, 20353938, 16230375, 9326928, 11382926